MNXR206070: reaction in the MetaNetX namespace

Reaction: PMF [side 1] + Methionyl-Arginyl-Leucine [side 1] = PMF [side 2] + Methionyl-Arginyl-Leucine [side 2]
Mass and charge balanced. Transport between compartments.
Compounds:
- PMF (MNXM01; mnx:PMF), H, charge 1, SMILES [H+]
- Methionyl-Arginyl-Leucine (MNXM1560678; vmhM:metargleu), C17H35N6O4S, charge 1, SMILES [H]/N=C(\N)NCCCC(N=C(O)C([NH3+])CCSC)C(O)=NC(CC(C)C)C(=O)O

The same reaction in each source database:
- VMH METARGLEUt: h [extracellular] + Methionyl-Arginyl-Leucine [extracellular] => h [cytosol] + Methionyl-Arginyl-Leucine [cytosol]
